# G protein pathway suppressor 2
KEGG ortholog K15307
Symbol: GPS2

Pathways
  Human T-cell leukemia virus 1 infection (map05166)

Genes in model organisms
  Homo sapiens (human): GPS2
  Mus musculus (house mouse): Gps2
  Drosophila melanogaster (fruit fly): CG17002
  Rattus norvegicus (rat): Gps2
  Danio rerio (zebrafish): gps2

References
  Jin DY et al. A human suppressor of c-Jun N-terminal kinase 1 activation by tumor necrosis factor alpha. J Biol Chem 272:25816-23 (1997) PMID:9325311
  Spain BH et al. Two human cDNAs, including a homolog of Arabidopsis FUS6 (COP11), suppress G-protein- and mitogen-activated protein kinase-mediated signal transduction in yeast and mammalian cells. Mol Cell Biol 16:6698-706 (1996) PMID:8943324
